Integrin-linked kinase signaling

Organism: Homo sapiens
Source: NCI-Nature Pathway Interaction Database ilk_pathway

Outcomes:
- apoptosis: negative regulators: Akt1 {active, O-phospho-L-serine at 473}
- substrate adhesion-dependent cell spreading: positive regulators: ILK/PINCH1/beta parvin/alpha-actinin
- substrate adhesion-dependent cell spreading: positive regulators: RAC1/GTP {active, form 1}
- substrate adhesion-dependent cell spreading: positive regulators: CDC42/GTP {active}
- establishment of cell polarity: positive regulators: ILK/ELMO2/RhoG/GTP
- establishment of cell polarity: positive regulators: GSK3beta {inactive, O-phospho-L-serine at 9}
- microtubule cytoskeleton organization: positive regulators: Dia (DIAPH1) {active}
- DNA biosynthetic process: positive regulators: ILK
- centrosome localization: positive regulators: Aurora A/chTOG/TACC3 {form 2}
- anoikis: negative regulators: Akt1 {active, O-phospho-L-serine at 473}

Steps (the source gives no order; links and order are inferred where one step's product is used by another):

Reaction 1: Transport
Reaction: ILK => ILK [centrosome]
Catalyst: TIP49A (RUVBL1)
PMID: 18327965, 20838383, 18283114
Followed by: step 6

Reaction 2
Reaction: ILK => ILK {active, phosphorylated residue}
Catalyst: PI-3-4-5-P3
PMID: 17617665, 17107957, 15823093
Followed by: step 13, step 20, step 21, step 22, step 23, step 24, step 17, step 25

Reaction 3: Complex assembly
Reaction: gamma parvin (PARVG) + ILK => ILK/gamma parvin
Where:
  ILK/gamma parvin = complex of gamma parvin (PARVG), ILK
PMID: 16517730
Followed by: step 4

Reaction 4
Reaction: alphaPIX (ARHGEF6) => alphaPIX (ARHGEF6) {active}
Catalyst: ILK/gamma parvin
PMID: 16517730
Followed by: step 10, step 11

Reaction 5: Transport
Reaction: ILK => ILK [centrosome]
Catalyst: TIP49B (RUVBL2)
PMID: 18327965, 20838383, 18283114
Followed by: step 6

Reaction 6: Complex assembly
Reaction: TACC3 + Aurora A (AURKA) + chTOG (CKAP5) => Aurora A/chTOG/TACC3 {form 1} [centrosome]
Catalyst: ILK [centrosome]
Where:
  Aurora A/chTOG/TACC3 {form 1} = complex of TACC3, chTOG (CKAP5), Aurora A (AURKA) {active}
PMID: 18327965, 20838383, 18283114
Followed by: step 7

Reaction 7
Reaction: Aurora A/chTOG/TACC3 {form 1} => Aurora A/chTOG/TACC3 {form 2}
Takes place in: centrosome
Where:
  Aurora A/chTOG/TACC3 {form 2} = complex of TACC3 {O-phospho-L-serine at 558}, chTOG (CKAP5), Aurora A (AURKA) {active}
PMID: 20838383
Followed by: centrosome localization

Reaction 8: Complex assembly
Reaction: beta parvin (PARVB) + ILK => ILK/beta parvin
Where:
  ILK/beta parvin = complex of beta parvin (PARVB), ILK
PMID: 15159419, 11402068
Followed by: step 9

Reaction 9
Reaction: alphaPIX (ARHGEF6) => alphaPIX (ARHGEF6) {active}
Catalyst: ILK/beta parvin
PMID: 15897874, 15005707
Followed by: step 10, step 11

Reaction 10
Reaction: CDC42/GDP {inactive} + GTP => CDC42/GTP {active} + GDP
Catalyst: alphaPIX (ARHGEF6) {active}
Where:
  CDC42/GDP {inactive} = complex of CDC42, GDP
  CDC42/GTP {active} = complex of CDC42, GTP
PMID: 16517730, 15897874, 15005707
Followed by: substrate adhesion-dependent cell spreading

Reaction 11
Reaction: RAC1/GDP {inactive, form 1} + GTP => GDP + RAC1/GTP {active, form 1}
Catalyst: alphaPIX (ARHGEF6) {active}
Where:
  RAC1/GDP {inactive, form 1} = complex of Rac1, GDP
  RAC1/GTP {active, form 1} = complex of Rac1, GTP
PMID: 15897874, 15005707
Followed by: substrate adhesion-dependent cell spreading

Reaction 12
Reaction: ILK => ILK {active, phosphorylated residue}
Catalyst: Mn2+
PMID: 20827300
Followed by: step 13, step 20, step 21, step 22, step 23, step 24, step 17, step 25

Reaction 13
Reaction: GSK3beta {active} => GSK3beta {inactive, O-phospho-L-serine at 9}
Catalyst: ILK {active, phosphorylated residue}
PMID: 17485554, 16799642, 9736715, 17107957, 20827300, 17490631, 12629168, 15207235, 17182785
Followed by: step 14, step 16, establishment of cell polarity

Reaction 14
Reaction: JUN (dimer) => JUN (dimer) {active, form 3}
Catalyst: GSK3beta {active}
Negative regulators: GSK3beta {inactive, O-phospho-L-serine at 9}
Where:
  JUN (dimer) = complex of 2 Jun
  JUN (dimer) {active, form 3} = complex of 2 Jun
PMID: 11114721, 10523630
Followed by: step 15

Reaction 15: Complex assembly
Inputs: JUN (dimer) {active, form 3}

Reaction 16
Inputs: GSK3beta {inactive, O-phospho-L-serine at 9}
PMID: 17485554, 16799642, 11402061

Reaction 17
Reaction: alphaNAC (NACA) => alphaNAC (NACA) {O-phospho-L-serine at 43}
Catalyst: ILK {active, phosphorylated residue}
PMID: 15299025
Followed by: step 18

Reaction 18: Transport
Reaction: alphaNAC (NACA) {O-phospho-L-serine at 43} => alphaNAC (NACA) {O-phospho-L-serine at 43} [nucleus]
PMID: 15299025
Followed by: step 19

Reaction 19
Inputs: alphaNAC (NACA) {O-phospho-L-serine at 43}
Takes place in: nucleus
PMID: 15299025

Reaction 20
Reaction: KEPI (PPP1R14C) => KEPI (PPP1R14C) {active, phosphorylated residue}
Catalyst: ILK {active, phosphorylated residue}
PMID: 12804574

Reaction 21
Reaction: MYPT1 (PPP1R12A) => MYPT1 (PPP1R12A) {active, phosphorylated residue}
Catalyst: ILK {active, phosphorylated residue}
PMID: 15823093, 12030846

Reaction 22
Reaction: ILK {active, phosphorylated residue} => ILK {inactive}
Catalyst: ILKAP {active}
PMID: 14990992, 11331582

Reaction 23
Reaction: LC20 (MYL9) => LC20 (MYL9) {O-phospho-L-serine at 20}
Catalyst: ILK {active, phosphorylated residue}
PMID: 20827300, 11278951

Reaction 24
Reaction: PHI1 (PPP1R14B) => PHI1 (PPP1R14B) {active, O-phospho-L-threonine at 57}
Catalyst: ILK {active, phosphorylated residue}
PMID: 12144526

Reaction 25
Reaction: CPI17 (PPP1R14A) => CPI17 (PPP1R14A) {active, O-phospho-L-threonine at 38}
Catalyst: ILK {active, phosphorylated residue}
PMID: 16472257, 12144526

Reaction 26: Complex assembly
Reaction: beta parvin (PARVB) + PINCH1 (LIMS1) + ILK => ILK/PINCH1/beta parvin
Where:
  ILK/PINCH1/beta parvin = complex of beta parvin (PARVB), PINCH1 (LIMS1), ILK
PMID: 15159419
Followed by: step 27

Reaction 27: Complex assembly
Reaction: ILK/PINCH1/beta parvin + alpha-actinin (ACTN1) => ILK/PINCH1/beta parvin/alpha-actinin
Where:
  ILK/PINCH1/beta parvin/alpha-actinin = complex of beta parvin (PARVB), alpha-actinin (ACTN1), PINCH1 (LIMS1), ILK
PMID: 14551191, 15159419
Followed by: substrate adhesion-dependent cell spreading

Reaction 28: Complex assembly
Reaction: RICTOR + ILK => ILK/RICTOR
Where:
  ILK/RICTOR = complex of RICTOR, ILK
PMID: 18339839
Followed by: step 29

Reaction 29
Reaction: Akt1 => Akt1 {active, O-phospho-L-serine at 473}
Catalyst: ILK/RICTOR
PMID: 18339839
Followed by: apoptosis, anoikis

Reaction 30: Complex assembly
Reaction: ELMO2 + ILK => ILK/ELMO2
Where:
  ILK/ELMO2 = complex of ELMO2, ILK
PMID: 19439446
Followed by: step 31

Reaction 31: Complex assembly
Reaction: RhoG/GTP {active} + ILK/ELMO2 => ILK/ELMO2/RhoG/GTP
Where:
  RhoG/GTP {active} = complex of RhoG, GTP
  ILK/ELMO2/RhoG/GTP = complex of ELMO2, GTP, RhoG, ILK
PMID: 19439446
Followed by: establishment of cell polarity

Reaction 32: Complex assembly
Reaction: alpha parvin (PARVA) + PINCH2 (LIMS2) + PINCH1 (LIMS1) + ILK => ILK/PINCH2/alpha parvin + ILK/PINCH1/alpha parvin
Where:
  ILK/PINCH2/alpha parvin = complex of alpha parvin (PARVA), PINCH2 (LIMS2), ILK
  ILK/PINCH1/alpha parvin = complex of alpha parvin (PARVA), PINCH1 (LIMS1), ILK
PMID: 19117955, 14551191, 12167643, 10022929, 19963065, 10574708, 16317048, 12432066
Followed by: step 39, step 33, step 34, step 35

Reaction 33: Complex assembly
Reaction: ILK/PINCH1/alpha parvin + zyxin => ILK/PINCH1/alpha parvin/zyxin
Where:
  ILK/PINCH1/alpha parvin/zyxin = complex of alpha parvin (PARVA), zyxin, PINCH1 (LIMS1), ILK
PMID: 19435803

Reaction 34: Complex assembly
Reaction: tensin (TNS1) + ILK/PINCH1/alpha parvin => ILK/PINCH1/alpha parvin/tensin
Where:
  ILK/PINCH1/alpha parvin/tensin = complex of alpha parvin (PARVA), tensin (TNS1), PINCH1 (LIMS1), ILK
PMID: 19435803

Reaction 35: Complex assembly
Reaction: ILK/PINCH1/alpha parvin + paxillin (PXN) [focal adhesion] => ILK/PINCH1/alpha parvin/Paxillin
Where:
  ILK/PINCH1/alpha parvin/Paxillin = complex of alpha parvin (PARVA), paxillin (PXN), PINCH1 (LIMS1), ILK
PMID: 11694518

Reaction 36: Complex assembly
Reaction: PKL (GIT2) + betaPIX (ARHGEF7) + ILK => ILK/betaPIX/PKL
Where:
  ILK/betaPIX/PKL = complex of PKL (GIT2), ILK, betaPIX (ARHGEF7) {active}
PMID: 16723384
Followed by: step 37

Reaction 37
Reaction: RAC1/GDP {inactive, form 1} + GTP => GDP + RAC1/GTP {active, form 1}
Catalyst: ILK/betaPIX/PKL
PMID: 16723384
Followed by: substrate adhesion-dependent cell spreading

Reaction 38: Complex assembly
Reaction: PINCH1 (LIMS1) + ILK => ILK/PINCH1
Where:
  ILK/PINCH1 = complex of PINCH1 (LIMS1), ILK
PMID: 14551191
Followed by: step 39, step 40

Reaction 39
Reaction: Akt1 => Akt1 {active, O-phospho-L-serine at 473}
Catalyst: ILK/PINCH1
Negative regulators: ILK/PINCH1/alpha parvin
PMID: 17485554, 15823093, 9736715, 15735674, 10574698, 10949937, 14551191, 11313365
Followed by: apoptosis, anoikis

Reaction 40: Complex assembly
Reaction: NCK2 + ILK/PINCH1 => ILK/PINCH1/NCK2
Where:
  ILK/PINCH1/NCK2 = complex of NCK2, PINCH1 (LIMS1), ILK
PMID: 10022929

Reaction 41
Reaction: IQGAP1 => IQGAP1 {active} [cell cortex]
Catalyst: ILK
PMID: 20951348
Followed by: step 42

Reaction 42
Reaction: Dia (DIAPH1) => Dia (DIAPH1) {active}
Catalyst: IQGAP1 {active} [cell cortex]
PMID: 20951348
Followed by: microtubule cytoskeleton organization

Reaction 43: Transport
Reaction: ILK => ILK [nucleus]
PMID: 18635968
Followed by: step 44, DNA biosynthetic process

Reaction 44: Transport
Reaction: ILK [nucleus] => ILK [cytoplasm]
Catalyst: Exportin 1 (XPO1)
PMID: 18635968

Reaction 45: Complex assembly
Reaction: LEF1 + beta catenin (CTNNB1) => beta catenin/LEF1 [nucleus]
Catalyst: ILK
Where:
  beta catenin/LEF1 = complex of beta catenin (CTNNB1)
PMID: 9539744, 10318916
Followed by: step 46

Reaction 46: Complex assembly
Inputs: beta catenin/LEF1
Takes place in: nucleus

Reaction 47
Reaction: CREB1 => CREB1 {active}
Catalyst: ILK
Positive regulators: the process Wnt receptor signaling pathway
PMID: 10915780
Followed by: step 48

Reaction 48: Gene expression
Product: Cyclin D1 (CCND1)
Positive regulators: CREB1 {active}
PMID: 10915780

Reaction 49
Reaction: PARP1 => PARP1 {active}
Catalyst: ILK
PMID: 18773488
Followed by: step 50, step 51

Reaction 50: Gene expression
Product: SNAIL (SNAI1)
Positive regulators: PARP1 {active}
PMID: 18773488

Reaction 51: Gene expression
Product: ZEB1
Positive regulators: PARP1 {active}
PMID: 18773488

Reaction 52: Complex assembly
Reaction: alpha parvin (PARVA) + ILK => ILK/alpha parvin
Where:
  ILK/alpha parvin = complex of alpha parvin (PARVA), ILK
PMID: 20005845, 14551191, 19829382, 11694518, 12432066, 19435803

Reaction 53: Complex assembly
Reaction: HSP90 (HSP90AA1) + ILK + CDC37 => ILK/HSP90/CDC37
Where:
  ILK/HSP90/CDC37 = complex of CDC37, Hsp90 (HSP90AA1), ILK
PMID: 15882985

Genes (46): ACTN1, AKT1, ARHGEF6, ARHGEF7, AURKA, CCND1, CDC37, CDC42, CKAP5, CREB1, CTNNB1, DIAPH1, ELMO2, GIT2, GSK3B, HSP90AA1, ILK, ILKAP, IQGAP1, JUN, LEF1, LIMS1, LIMS2, MYL9, NACA, NCK2, PARP1, PARVA, PARVB, PARVG, PPP1R12A, PPP1R14A, PPP1R14B, PPP1R14C, PXN, RAC1, RHOG, RICTOR, RUVBL1, RUVBL2, SNAI1, TACC3, TNS1, XPO1, ZEB1, ZYX